Reaction: UDP-N-acetyl-alpha-D-mannosamine + UDP-N-acetyl-alpha-D-glucosamine + 45 CDP-glycerol = UDP + 45 CMP + UMP + Glycerol teichoic acid n45 unlinked unsubstituted
Not balanced or not checked.

The same reaction in each source database:
- BiGG: 45 CMP C9H12N3O8P + 46 H+ + UDP C9H11N2O12P2 + UMP C9H11N2O9P + Glycerol teichoic acid  n45   unlinked  unsubstituted C151H297N2O238P46 = UDP-N-acetyl-D-glucosamine + UDP-N-acetyl-D-mannosamine + 45 CDPglycerol C12H19N3O13P2

Names: Glycerol teichoic acid n45 unlinked unsubstituted

Source identifiers: BiGG TECA1S45
MetaNetX MNXR143403
